Mechanisms of control of Listeria entry by the type IA PI 3-kinase signaling pathway
Identification of Components of the Host Type IA Phosphoinositide 3-Kinase Pathway That Promote Internalization of Listeria monocytogenes. Shahanawaz Jiwani, et al. Infect Immun. 2012 Mar;80(3):1252-1266. PMC3294670, F7

Potential mechanisms of control of Listeria entry by the type IA PI 3-kinase signaling pathway. Infection of human cells with Listeria expressing InlB results in activation of the host Met receptor and of type IA PI 3-kinase (, , , ). The RNAi-based screen described in this work led to the identification of nine human proteins involved in PI 3-kinase signaling that play important roles in Listeria entry. Based on the biological functions of these nine proteins reported in the scientific literature, a diagram was constructed depicting some of the possible ways in which the host proteins could participate in bacterial uptake. Rab5c, a protein that interacts with regulatory and catalytic subunits of type IA PI 3-kinase, could promote Listeria entry by controlling the host endocytic machinery (, ). ARNO, an activator of Arf GTPases that binds directly to the PI 3-kinase product PI(3,4,5)P3, might help maintain proper levels of integrins, a class of receptor recently found to enhance InlB-mediated entry, in the plasma membrane (). The serine/threonine kinase PKC-ζ could promote Listeria internalization by controlling the actin cytoskeleton and/or the delivery of membrane through exocytosis (, , ). PKC-ζ is indirectly regulated by PI 3-kinase through the master kinase PDK1, which is a direct target of PI(3,4,5)P3 (). mTor, a serine/threonine kinase indirectly controlled by type IA PI 3-kinase, might promote bacterial uptake through activation of the host proteins Rac1 and/or PKC-α (not shown) (, ). Apart from mTor, three other human proteins identified in the RNAi screen have the potential to control Listeria entry though activation of Rac1 GTPase. These proteins, SWAP70, DAPP1, and GIT1, each bind directly to PI(3,4,5)P3. SWAP70 is a direct activator of Rac1 and stimulates nucleotide exchange on the GTPase (). DAPP1 and GIT1 lack recognizable guanine nucleotide exchange factor (GEF) domains and likely activate Rac1 indirectly. In addition to being an indirect activator of Rac1, GIT1 is also a GTPase-activating protein (GAP) that inhibits Arf6 GTPase (). Along with ARAP2, another Arf6 GAP needed for Listeria entry (), GIT1 might restrain the activation of Arf6, which would otherwise interfere with bacterial uptake. Constitutively activated Arf6 alleles inhibit Listeria internalization () and also induce the redistribution of cholesterol from the plasma membrane to internal membrane compartments (). Since plasma membrane cholesterol is critical for InlB-mediated entry, it is possible that GIT1 and/or ARAP2 promotes Listeria uptake by maintaining proper localization of cholesterol and/or other lipids ().

Automatic matches of the figure's words to Homo sapiens gene names (unchecked): PDK1, RAC1, SWAP70, ARAP2, GIT1, AKT1, AKT2, DAPP1, MTOR, RAB5C, ARF6
